Disease: Congenital ichthyosis
KEGG disease H01771
Category: Congenital malformation

The ichthyoses represent a large group of cutaneous disorders linked by the common finding of abnormal epidermal differentiation. These disorders are characterized by the cutaneous scaling, which is said to resemble the scales of a fish. Scaling can be localized or generalized and can be associated with a variety of additional cutaneous and/or systemic manifestations. In patients with ichthyosis, the barrier function of the skin is compromised and has a decreased ability to protect against bacterial or chemical assault and to prevent transepidermal water loss. Ichthyosis vulgaris (H00735) is the most frequent type. X-linked ichthyosis (H00134) occurs almost exclusively in boys. Autosomal recessive congenital ichthyosis (H00734) is genetically very heterogeneous and several different genes have been identified. Mutations in keratin genes are the cause of the keratinopathic ichthyoses (H00691), such as epidermolytic ichthyosis.

## Subgroups
  Ichthyosis vulgaris
  X-linked ichthyosis
  Autosomal recessive congenital ichthyosis
  Bullous congenital ichthyosiform erythroderma (BCIE)

## Classification
  Human diseases in ICD-11 classification > 14 Diseases of the skin > Genetic or developmental disorders affecting the skin > EC20  Genetic disorders of keratinisation

## Cross-references
  ICD-11: EC20.0
  MeSH: D007057

## References
  Craiglow BG. Ichthyosis in the newborn. Semin Perinatol 37:26-31 (2013) doi:10.1053/j.semperi.2012.11.001
  Traupe H et al. Nonsyndromic types of ichthyoses - an update. J Dtsch Dermatol Ges 12:109-21 (2014) doi:10.1111/ddg.12229
